anthocyanidin sambubioside biosynthesis (MetaCyc pathway)

5 reactions in ModelSEED biochemistry, ordered through shared intermediates.

1. UDP-xylose + Mirtillin <=> UDP + 2 H+ + delphinidin 3-O-[2"-O-(xylosyl)] glucoside
  unnamed reaction, rxn43832
2. UDP-xylose + Cyanidin 3-O-glucoside <=> UDP + H+ + cyanidin 3-O-[2"-O-(xylosyl)] glucoside
  unnamed reaction, rxn44863; dG'0 -2.3 +/- 0.5 kcal/mol (eQuilibrator)
3. UDP-glucose + cyanidin 3-O-[2"-O-(xylosyl)] glucoside => UDP + H+ + cyanidin 3-sambubioside 5-glucoside
  unnamed reaction, rxn48540; dG'0 -18.3 +/- 0.5 kcal/mol (eQuilibrator)
4. UDP-xylose + Pelargonidin 3-glucoside <=> UDP + H+ + pelargonidin 3-O-[2"-O-(xylosyl)] glucoside
  pelargonidin 3-O-glucoside 2''-Oxylosylltransferase, rxn45815; dG'0 -2.3 +/- 0.5 kcal/mol (eQuilibrator)
5. UDP-glucose + pelargonidin 3-O-[2"-O-(xylosyl)] glucoside => UDP + H+ + pelargonidin 3-sambubioside-5-glucoside
  unnamed reaction, rxn42159; dG'0 -18.3 +/- 0.5 kcal/mol (eQuilibrator)

Classes: Anthocyanin Biosynthesis; Metabolic Clusters; Flavonoid Biosynthesis; Phenylpropanoid Derivative Biosynthesis; Secondary Metabolite Biosynthesis